Candidate Homo sapiens genes, from OCR of the figure and alias matching: ATP8A2, CTAA1, LNPEP, SERPINB6, HACD1, CAP1, SORBS1, BRD4, CAP2, PSMA1, PSMA2, PSMA3, PSMA4, PSMA5, PSMA6, PSMA7, PSMA8, PSMB1, PSMB10, PSMB2, PSMB3, PSMB4, PSMB5, PSMB6, PSMB7, PSMB8, PSMB9, PSMC1, PSMC2, PSMC3, PSMC4, PSMC5, PSMC6, PSMD1, PSMD10, PSMD11, PSMD12, PSMD13, PSMD14, PSMD2, PSMD3, PSMD4, PSMD5, PSMD6, PSMD7, PSMD8, PSMD9, PSME1, PSME2, PSME3, PSMF1, SEM1, USP5, SMC3

Caption: Schematic representation of the ubiquitin-proteasome pathway (UPP).The UPP is a highly regulated ATP-dependent pathway, which is vital for the processing of intracellular proteins. It is also a promising target for anticancer therapeutics, and many metal-based or metal-binding compounds, such as CQ, DSF and Au-complexes, have been shown to be potent inhibitors of the proteasomal activity.
Paper: New applications of old metal-binding drugs in the treatment of human cancer. Sara M. Schmitt, et al. Front Biosci (Schol Ed). ;4:375-391. PMC3646510, F2
Pathway figure: Schematic representation of the ubiquitin-proteasome pathway (UPP).The UPP is a highly regulated ATP-dependent pathway, which is vital for the processing of intracellular proteins
